RHEA:42612: a plastoquinone + NADPH + (n+1) H(+)(in) = a plastoquinol + NADP(+) + n H(+)(out) (part 3 of 5)

Left side:
- a plastoquinone: POLYMER:9562; formula C8H8O2(C5H8)n, charge (0)(0)n; polymer of CHEBI:17757
- NADPH [NADPH(4−)]: CHEBI:57783; formula C21H26N7O17P3, charge -4; SMILES NC(=O)C1=CN([C@@H]2O[C@H](COP(=O)([O-])OP(=O)([O-])OC[C@H]3O[C@@H](n4cnc5c(N)ncnc54)[C@H](OP(=O)([O-])[O-])[C@@H]3O)[C@@H](O)[C@H]2O)C=CC1
- n+1 x H(+) [hydron] (inside): CHEBI:15378; formula H, charge 1; SMILES [H+]
Right side:
- a plastoquinol: POLYMER:9561; formula C8H10O2(C5H8)n, charge (0)(0)n; polymer of CHEBI:62192
- NADP(+) [NADP(3−)]: CHEBI:58349; formula C21H25N7O17P3, charge -3; SMILES NC(=O)c1ccc[n+]([C@@H]2O[C@H](COP(=O)([O-])OP(=O)([O-])OC[C@H]3O[C@@H](n4cnc5c(N)ncnc54)[C@H](OP(=O)([O-])[O-])[C@@H]3O)[C@@H](O)[C@H]2O)c1
- n x H(+) [hydron] (outside): CHEBI:15378; formula H, charge 1; SMILES [H+]
Status: approved, transport across a membrane, chemically balanced.

- Leptolyngbya boryana (Plectonema boryanum): ndhI, NAD(P)H-quinone oxidoreductase subunit I (Q00236); ndhA, NAD(P)H-quinone oxidoreductase subunit 1 (Q00242; by sequence model); ndhG, NAD(P)H-quinone oxidoreductase chain 6 (Q00243); ndhE, NAD(P)H-quinone oxidoreductase subunit 4L (Q00244; by sequence model)
- Ligustrum vulgare (Common privet) (Ligustrum insulare): ndhF, NAD(P)H-quinone oxidoreductase subunit 5, chloroplastic (Q9TLA3)
- Liriodendron tulipifera (Tuliptree) (Tulip poplar): ndhB1, NAD(P)H-quinone oxidoreductase subunit 2 A, chloroplastic (P0CC84; by sequence model); ndhB2, NAD(P)H-quinone oxidoreductase subunit 2 B, chloroplastic (P0CC85; by sequence model); ndhH, NAD(P)H-quinone oxidoreductase subunit H, chloroplastic (Q0G9G3; by sequence model); ndhA, NAD(P)H-quinone oxidoreductase subunit 1, chloroplastic (Q0G9G4; by sequence model); ndhI, NAD(P)H-quinone oxidoreductase subunit I, chloroplastic (Q0G9G5; by sequence model); ndhG, NAD(P)H-quinone oxidoreductase subunit 6, chloroplastic (Q0G9G6); ndhE, NAD(P)H-quinone oxidoreductase subunit 4L, chloroplastic (Q0G9G7; by sequence model); ndhD, NAD(P)H-quinone oxidoreductase chain 4, chloroplastic (Q0G9G9; by sequence model); ndhF, NAD(P)H-quinone oxidoreductase subunit 5, chloroplastic (Q0G9H2); ndhC, NAD(P)H-quinone oxidoreductase subunit 3, chloroplastic (Q0G9L4; by sequence model); ndhK, NAD(P)H-quinone oxidoreductase subunit K, chloroplastic (Q0G9L5; by sequence model); ndhJ, NAD(P)H-quinone oxidoreductase subunit J, chloroplastic (Q0G9L6; by sequence model)
- Lobularia maritima (Sweet alyssum) (Alyssum maritimum): ndhJ, NAD(P)H-quinone oxidoreductase subunit J, chloroplastic (A4QLJ7; by sequence model); ndhK, NAD(P)H-quinone oxidoreductase subunit K, chloroplastic (A4QLJ8; by sequence model); ndhC, NAD(P)H-quinone oxidoreductase subunit 3, chloroplastic (A4QLJ9; by sequence model); ndhF, NAD(P)H-quinone oxidoreductase subunit 5, chloroplastic (A4QLP4); ndhD, NAD(P)H-quinone oxidoreductase chain 4, chloroplastic (A4QLP7; by sequence model); ndhE, NAD(P)H-quinone oxidoreductase subunit 4L, chloroplastic (A4QLP9; by sequence model); ndhG, NAD(P)H-quinone oxidoreductase subunit 6, chloroplastic (A4QLQ0); ndhI, NAD(P)H-quinone oxidoreductase subunit I, chloroplastic (A4QLQ1; by sequence model); ndhA, NAD(P)H-quinone oxidoreductase subunit 1, chloroplastic (A4QLQ2; by sequence model); ndhH, NAD(P)H-quinone oxidoreductase subunit H, chloroplastic (A4QLQ3; by sequence model)
- Lolium arundinaceum (Tall fescue) (Festuca arundinacea): ndhH, NAD(P)H-quinone oxidoreductase subunit H, chloroplastic (B8Y2U9; by sequence model)
- Lolium perenne (Perennial ryegrass): ndhF, NAD(P)H-quinone oxidoreductase subunit 5, chloroplastic (A8Y9D4); ndhD, NAD(P)H-quinone oxidoreductase chain 4, chloroplastic (A8Y9D7; by sequence model); ndhE, NAD(P)H-quinone oxidoreductase subunit 4L, chloroplastic (A8Y9D9; by sequence model); ndhG, NAD(P)H-quinone oxidoreductase subunit 6, chloroplastic (A8Y9E0); ndhH, NAD(P)H-quinone oxidoreductase subunit H, chloroplastic (A8Y9E3; by sequence model); ndhJ, NAD(P)H-quinone oxidoreductase subunit J, chloroplastic (A8Y9H3; by sequence model); ndhK, NAD(P)H-quinone oxidoreductase subunit K, chloroplastic (A8Y9H4; by sequence model); ndhC, NAD(P)H-quinone oxidoreductase subunit 3, chloroplastic (A8Y9H5; by sequence model); ndhB1, NAD(P)H-quinone oxidoreductase subunit 2 A, chloroplastic (P0CC86; by sequence model); ndhB2, NAD(P)H-quinone oxidoreductase subunit 2 B, chloroplastic (P0CC87; by sequence model)
- Lotus japonicus (Lotus corniculatus var. japonicus): ndhB1, NAD(P)H-quinone oxidoreductase subunit 2 A, chloroplastic (P0CC88; by sequence model); ndhB2, NAD(P)H-quinone oxidoreductase subunit 2 B, chloroplastic (P0CC89; by sequence model); ndhH, NAD(P)H-quinone oxidoreductase subunit H, chloroplastic (Q9BBN8; by sequence model); ndhA, NAD(P)H-quinone oxidoreductase subunit 1, chloroplastic (Q9BBN9; by sequence model); ndhI, NAD(P)H-quinone oxidoreductase subunit I, chloroplastic (Q9BBP0; by sequence model); ndhG, NAD(P)H-quinone oxidoreductase subunit 6, chloroplastic (Q9BBP1); ndhE, NAD(P)H-quinone oxidoreductase subunit 4L, chloroplastic (Q9BBP2; by sequence model); ndhD, NAD(P)H-quinone oxidoreductase chain 4, chloroplastic (Q9BBP3); ndhF, NAD(P)H-quinone oxidoreductase subunit 5, chloroplastic (Q9BBP6); ndhJ, NAD(P)H-quinone oxidoreductase subunit J, chloroplastic (Q9BBT6; by sequence model); ndhK, NAD(P)H-quinone oxidoreductase subunit K, chloroplastic (Q9BBT7; by sequence model); ndhC, NAD(P)H-quinone oxidoreductase subunit 3, chloroplastic (Q9BBT8; by sequence model)
- Loxothysanus sinuatus: ndhI, NAD(P)H-quinone oxidoreductase subunit I, chloroplastic (Q8HVQ0; by sequence model)
- Lundellianthus jaliscensis (Otopappus jaliscensis): ndhI, NAD(P)H-quinone oxidoreductase subunit I, chloroplastic (Q8HVP5; by sequence model)
- Lupinus luteus (European yellow lupine): ndhC, NAD(P)H-quinone oxidoreductase subunit 3, chloroplastic (P52765; by sequence model); ndhK, NAD(P)H-quinone oxidoreductase subunit K, chloroplastic (P52766; by sequence model); ndhJ, NAD(P)H-quinone oxidoreductase subunit J, chloroplastic (P92309; by sequence model)
- Madia sativa (Coast tarweed): ndhI, NAD(P)H-quinone oxidoreductase subunit I, chloroplastic (Q8HVP8; by sequence model)
- Maianthemum racemosum (False Solomon's-seal) (Smilacina racemosa): ndhB, NAD(P)H-quinone oxidoreductase subunit 2, chloroplastic (Q67IB5; by sequence model)
- Malvaviscus arboreus (Turk's cap) (Hibiscus malvaviscus): ndhF, NAD(P)H-quinone oxidoreductase subunit 5, chloroplastic (Q9MVL6)
- Manihot esculenta (Cassava) (Jatropha manihot): ndhJ, NAD(P)H-quinone oxidoreductase subunit J, chloroplastic (B1NWF3; by sequence model); ndhK, NAD(P)H-quinone oxidoreductase subunit K, chloroplastic (B1NWF4; by sequence model); ndhC, NAD(P)H-quinone oxidoreductase subunit 3, chloroplastic (B1NWF5; by sequence model); ndhF, NAD(P)H-quinone oxidoreductase subunit 5, chloroplastic (B1NWJ6); ndhD, NAD(P)H-quinone oxidoreductase chain 4, chloroplastic (B1NWJ9; by sequence model); ndhE, NAD(P)H-quinone oxidoreductase subunit 4L, chloroplastic (B1NWK1; by sequence model); ndhG, NAD(P)H-quinone oxidoreductase subunit 6, chloroplastic (B1NWK2); ndhH, NAD(P)H-quinone oxidoreductase subunit H, chloroplastic (B1NWK5; by sequence model); ndhB1, NAD(P)H-quinone oxidoreductase subunit 2 A, chloroplastic (P0CC90; by sequence model); ndhB2, NAD(P)H-quinone oxidoreductase subunit 2 B, chloroplastic (P0CC91; by sequence model)
- Marchantia polymorpha (Common liverwort) (Marchantia aquatica): ndhI, NAD(P)H-quinone oxidoreductase subunit I, chloroplastic (P06253; by sequence model); ndhA, NAD(P)H-quinone oxidoreductase subunit 1, chloroplastic (P06255; by sequence model); ndhB, NAD(P)H-quinone oxidoreductase subunit 2, chloroplastic (P06257; by sequence model); ndhC, NAD(P)H-quinone oxidoreductase subunit 3, chloroplastic (P06259; by sequence model); ndhE, NAD(P)H-quinone oxidoreductase subunit 4L, chloroplastic (P06260; by sequence model); ndhD, NAD(P)H-quinone oxidoreductase chain 4, chloroplastic (P06263); ndhF, NAD(P)H-quinone oxidoreductase subunit 5, chloroplastic (P06264); ndhG, NAD(P)H-quinone oxidoreductase subunit 6, chloroplastic (P06266); ndhK, NAD(P)H-quinone oxidoreductase subunit K, chloroplastic (P06410; by sequence model); ndhH, NAD(P)H-quinone oxidoreductase subunit H, chloroplastic (P12131; by sequence model); ndhJ, NAD(P)H-quinone oxidoreductase subunit J, chloroplastic (P12199; by sequence model)
- Marshallia caespitosa (Barbara's buttons): ndhI, NAD(P)H-quinone oxidoreductase subunit I, chloroplastic (Q8HVP7; by sequence model)
- Melampodium leucanthum (Black foot daisy): ndhI, NAD(P)H-quinone oxidoreductase subunit I, chloroplastic (Q8HVP6; by sequence model)
- Melanthera integrifolia (Kure atoll nehe) (Lipochaeta integrifolia): ndhI, NAD(P)H-quinone oxidoreductase subunit I, chloroplastic (Q8HVP9; by sequence model)
- Melanthera nivea (Snow squarestem) (Bidens nivea): ndhI, NAD(P)H-quinone oxidoreductase subunit I, chloroplastic (Q8HVN6; by sequence model)
- Mesostigma viride (Green alga): ndhF, NAD(P)H-quinone oxidoreductase subunit 5, chloroplastic (Q9MUK8); ndhH, NAD(P)H-quinone oxidoreductase subunit H, chloroplastic (Q9MUL0; by sequence model); ndhA, NAD(P)H-quinone oxidoreductase subunit 1, chloroplastic (Q9MUL1; by sequence model); ndhI, NAD(P)H-quinone oxidoreductase subunit I, chloroplastic (Q9MUL2; by sequence model); ndhG, NAD(P)H-quinone oxidoreductase subunit 6, chloroplastic (Q9MUL3); ndhE, NAD(P)H-quinone oxidoreductase subunit 4L, chloroplastic (Q9MUL4; by sequence model); ndhD, NAD(P)H-quinone oxidoreductase chain 4, chloroplastic (Q9MUM8); ndhB, NAD(P)H-quinone oxidoreductase subunit 2, chloroplastic (Q9MUQ6; by sequence model); ndhC, NAD(P)H-quinone oxidoreductase subunit 3, chloroplastic (Q9MUQ9; by sequence model); ndhK, NAD(P)H-quinone oxidoreductase subunit K, chloroplastic (Q9MUR0; by sequence model); ndhJ, NAD(P)H-quinone oxidoreductase subunit J, chloroplastic (Q9MUR1; by sequence model)
- Microcystis aeruginosa (strain NIES-843 / IAM M-2473): ndhB, NAD(P)H-quinone oxidoreductase subunit 2 (B0JHK5; by sequence model); ndhI, NAD(P)H-quinone oxidoreductase subunit I (B0JHQ4; by sequence model); ndhA, NAD(P)H-quinone oxidoreductase subunit 1 (B0JHQ5; by sequence model); ndhM, NAD(P)H-quinone oxidoreductase subunit M (B0JPD8; by sequence model); ndhD1, NAD(P)H-quinone oxidoreductase chain 4 1 (B0JPG4; by sequence model); ndhO, NAD(P)H-quinone oxidoreductase subunit O (B0JRM7; by sequence model); ndhD2, NAD(P)H-quinone oxidoreductase chain 4 2 (B0JS85; by sequence model); ndhC, NAD(P)H-quinone oxidoreductase subunit 3 (B0JSV4; by sequence model); ndhK, NAD(P)H-quinone oxidoreductase subunit K (B0JSV5; by sequence model); ndhJ, NAD(P)H-quinone oxidoreductase subunit J (B0JSV6; by sequence model); ndhL, NAD(P)H-quinone oxidoreductase subunit L (B0JWY5; by sequence model); ndhH, NAD(P)H-quinone oxidoreductase subunit H (B0JY10; by sequence model); ndhN, NAD(P)H-quinone oxidoreductase subunit N (B0JY52; by sequence model)
- Milleria quinqueflora (Cocolmeca): ndhI, NAD(P)H-quinone oxidoreductase subunit I, chloroplastic (Q8HVP4; by sequence model)
- Monactis pallatangensis: ndhI, NAD(P)H-quinone oxidoreductase subunit I, chloroplastic (Q8HVP3; by sequence model)
- Monolopia congdonii (San Joaquin woollythread) (Eatonella congdonii): ndhI, NAD(P)H-quinone oxidoreductase subunit I, chloroplastic (Q8HVQ3; by sequence model)
- Monolopia gracilens (Woodland monolopia): ndhI, NAD(P)H-quinone oxidoreductase subunit I, chloroplastic (Q8HVP2; by sequence model)
- Montanoa revealii: ndhI, NAD(P)H-quinone oxidoreductase subunit I, chloroplastic (Q8HVP1; by sequence model)
- Morus indica (Mulberry): ndhB1, NAD(P)H-quinone oxidoreductase subunit 2 A, chloroplastic (P0CC92; by sequence model); ndhB2, NAD(P)H-quinone oxidoreductase subunit 2 B, chloroplastic (P0CC93; by sequence model); ndhH, NAD(P)H-quinone oxidoreductase subunit H, chloroplastic (Q09WW2; by sequence model); ndhA, NAD(P)H-quinone oxidoreductase subunit 1, chloroplastic (Q09WW3; by sequence model); ndhI, NAD(P)H-quinone oxidoreductase subunit I, chloroplastic (Q09WW4; by sequence model); ndhG, NAD(P)H-quinone oxidoreductase subunit 6, chloroplastic (Q09WW5); ndhE, NAD(P)H-quinone oxidoreductase subunit 4L, chloroplastic (Q09WW6; by sequence model); ndhD, NAD(P)H-quinone oxidoreductase chain 4, chloroplastic (Q09WW8; by sequence model); ndhF, NAD(P)H-quinone oxidoreductase subunit 5, chloroplastic (Q09WX1); ndhC, NAD(P)H-quinone oxidoreductase subunit 3, chloroplastic (Q09X12; by sequence model); ndhK, NAD(P)H-quinone oxidoreductase subunit K, chloroplastic (Q09X13; by sequence model); ndhJ, NAD(P)H-quinone oxidoreductase subunit J, chloroplastic (Q09X14; by sequence model)
- Muilla maritima (Sea muilla) (Hesperoscordum maritimum): ndhB, NAD(P)H-quinone oxidoreductase subunit 2, chloroplastic (Q67IB2; by sequence model)
- Muscari comosum (Tassel grape hyacinth) (Leopoldia comosa): ndhB, NAD(P)H-quinone oxidoreductase subunit 2, chloroplastic (Q67IA9; by sequence model)
- Mutisia acuminata: ndhF, NAD(P)H-quinone oxidoreductase subunit 5, chloroplastic (Q32551)
- Nandina domestica (Heavenly bamboo): ndhB1, NAD(P)H-quinone oxidoreductase subunit 2 A, chloroplastic (P0CC94; by sequence model); ndhB2, NAD(P)H-quinone oxidoreductase subunit 2 B, chloroplastic (P0CC95; by sequence model); ndhH, NAD(P)H-quinone oxidoreductase subunit H, chloroplastic (Q09FQ4; by sequence model); ndhA, NAD(P)H-quinone oxidoreductase subunit 1, chloroplastic (Q09FQ5; by sequence model); ndhI, NAD(P)H-quinone oxidoreductase subunit I, chloroplastic (Q09FQ6; by sequence model); ndhG, NAD(P)H-quinone oxidoreductase subunit 6, chloroplastic (Q09FQ7); ndhE, NAD(P)H-quinone oxidoreductase subunit 4L, chloroplastic (Q09FQ8; by sequence model); ndhD, NAD(P)H-quinone oxidoreductase chain 4, chloroplastic (Q09FR0; by sequence model); ndhF, NAD(P)H-quinone oxidoreductase subunit 5, chloroplastic (Q09FR3); ndhC, NAD(P)H-quinone oxidoreductase subunit 3, chloroplastic (Q09FV6; by sequence model); ndhK, NAD(P)H-quinone oxidoreductase subunit K, chloroplastic (Q09FV7; by sequence model); ndhJ, NAD(P)H-quinone oxidoreductase subunit J, chloroplastic (Q09FV8; by sequence model)
- Narcissus elegans (Daffodil) (Hermione elegans): ndhB, NAD(P)H-quinone oxidoreductase subunit 2, chloroplastic (Q67IA6; by sequence model)
- Nasturtium officinale (Watercress) (Rorippa nasturtium-aquaticum): ndhJ, NAD(P)H-quinone oxidoreductase subunit J, chloroplastic (A4QLT6; by sequence model); ndhK, NAD(P)H-quinone oxidoreductase subunit K, chloroplastic (A4QLT7; by sequence model); ndhC, NAD(P)H-quinone oxidoreductase subunit 3, chloroplastic (A4QLT8; by sequence model); ndhF, NAD(P)H-quinone oxidoreductase subunit 5, chloroplastic (A4QLY2); ndhD, NAD(P)H-quinone oxidoreductase chain 4, chloroplastic (A4QLY5; by sequence model); ndhE, NAD(P)H-quinone oxidoreductase subunit 4L, chloroplastic (A4QLY7; by sequence model); ndhG, NAD(P)H-quinone oxidoreductase subunit 6, chloroplastic (A4QLY8); ndhI, NAD(P)H-quinone oxidoreductase subunit I, chloroplastic (A4QLY9; by sequence model); ndhA, NAD(P)H-quinone oxidoreductase subunit 1, chloroplastic (A4QLZ0; by sequence model); ndhH, NAD(P)H-quinone oxidoreductase subunit H, chloroplastic (A4QLZ1; by sequence model)
- Nephroselmis olivacea (Green alga): ndhE, NAD(P)H-quinone oxidoreductase subunit 4L, chloroplastic (Q9TKV2; by sequence model); ndhG, NAD(P)H-quinone oxidoreductase subunit 6, chloroplastic (Q9TKV3); ndhI, NAD(P)H-quinone oxidoreductase subunit I, chloroplastic (Q9TKV4; by sequence model); ndhA, NAD(P)H-quinone oxidoreductase subunit 1, chloroplastic (Q9TKV5; by sequence model); ndhH, NAD(P)H-quinone oxidoreductase subunit H, chloroplastic (Q9TKV6; by sequence model); ndhF, NAD(P)H-quinone oxidoreductase subunit 5, chloroplastic (Q9TKV7); ndhD, NAD(P)H-quinone oxidoreductase chain 4, chloroplastic (Q9TKV8); ndhC, NAD(P)H-quinone oxidoreductase subunit 3, chloroplastic (Q9TKX9; by sequence model); ndhK, NAD(P)H-quinone oxidoreductase subunit K, chloroplastic (Q9TKY0; by sequence model); ndhB, NAD(P)H-quinone oxidoreductase subunit 2, chloroplastic (Q9TL07; by sequence model)
- Neurolaena lobata (Jackass bitters) (Conyza lobata): ndhI, NAD(P)H-quinone oxidoreductase subunit I, chloroplastic (Q8HVP0; by sequence model)
- Nicotiana sylvestris (Wood tobacco) (South American tobacco): ndhB1, NAD(P)H-quinone oxidoreductase subunit 2 A, chloroplastic (P0CC96; by sequence model); ndhB2, NAD(P)H-quinone oxidoreductase subunit 2 B, chloroplastic (P0CC97; by sequence model); ndhC, NAD(P)H-quinone oxidoreductase subunit 3, chloroplastic (Q3C1J7; by sequence model); ndhK, NAD(P)H-quinone oxidoreductase subunit K, chloroplastic (Q3C1J8; by sequence model); ndhJ, NAD(P)H-quinone oxidoreductase subunit J, chloroplastic (Q3C1J9; by sequence model); ndhF, NAD(P)H-quinone oxidoreductase subunit 5, chloroplastic (Q3C1N9); ndhH, NAD(P)H-quinone oxidoreductase subunit H, chloroplastic (Q3C1P8; by sequence model); ndhA, NAD(P)H-quinone oxidoreductase subunit 1, chloroplastic (Q3C1P9; by sequence model); ndhI, NAD(P)H-quinone oxidoreductase subunit I, chloroplastic (Q3C1Q0; by sequence model); ndhG, NAD(P)H-quinone oxidoreductase subunit 6, chloroplastic (Q3C1Q1); ndhE, NAD(P)H-quinone oxidoreductase subunit 4L, chloroplastic (Q3C1Q2; by sequence model); ndhD, NAD(P)H-quinone oxidoreductase chain 4, chloroplastic (Q3C1Q4; by sequence model)
- Nicotiana tabacum (Common tobacco): ndhI, NAD(P)H-quinone oxidoreductase subunit I, chloroplastic (P06252; by sequence model); ndhA, NAD(P)H-quinone oxidoreductase subunit 1, chloroplastic (P06254; by sequence model); ndhC, NAD(P)H-quinone oxidoreductase subunit 3, chloroplastic (P06258; by sequence model); ndhE, NAD(P)H-quinone oxidoreductase subunit 4L, chloroplastic (P06261; by sequence model); ndhD, NAD(P)H-quinone oxidoreductase chain 4, chloroplastic (P06262); ndhF, NAD(P)H-quinone oxidoreductase subunit 5, chloroplastic (P06265); ndhK, NAD(P)H-quinone oxidoreductase subunit K, chloroplastic (P06409; by sequence model); ndhB1, NAD(P)H-quinone oxidoreductase subunit 2 A, chloroplastic (P0CC98; by sequence model); ndhB2, NAD(P)H-quinone oxidoreductase subunit 2 B, chloroplastic (P0CC99; by sequence model); ndhH, NAD(P)H-quinone oxidoreductase subunit H, chloroplastic (P12133; by sequence model); ndhJ, NAD(P)H-quinone oxidoreductase subunit J, chloroplastic (P12201; by sequence model); ndhG, NAD(P)H-quinone oxidoreductase subunit 6, chloroplastic (Q32722)
- Nicotiana tomentosiformis (Tobacco): ndhB1, NAD(P)H-quinone oxidoreductase subunit 2 A, chloroplastic (P0CD00; by sequence model); ndhB2, NAD(P)H-quinone oxidoreductase subunit 2 B, chloroplastic (P0CD01; by sequence model); ndhH, NAD(P)H-quinone oxidoreductase subunit H, chloroplastic (Q33BW6; by sequence model); ndhA, NAD(P)H-quinone oxidoreductase subunit 1, chloroplastic (Q33BW7; by sequence model); ndhI, NAD(P)H-quinone oxidoreductase subunit I, chloroplastic (Q33BW8; by sequence model); ndhG, NAD(P)H-quinone oxidoreductase subunit 6, chloroplastic (Q33BW9); ndhE, NAD(P)H-quinone oxidoreductase subunit 4L, chloroplastic (Q33BX0; by sequence model); ndhD, NAD(P)H-quinone oxidoreductase chain 4, chloroplastic (Q33BX2; by sequence model); ndhF, NAD(P)H-quinone oxidoreductase subunit 5, chloroplastic (Q33BX5); ndhC, NAD(P)H-quinone oxidoreductase subunit 3, chloroplastic (Q33C29; by sequence model); ndhK, NAD(P)H-quinone oxidoreductase subunit K, chloroplastic (Q33C30; by sequence model); ndhJ, NAD(P)H-quinone oxidoreductase subunit J, chloroplastic (Q33C31; by sequence model)
- Nostoc punctiforme (strain ATCC 29133 / PCC 73102): ndhN, NAD(P)H-quinone oxidoreductase subunit N (B2ITQ6; by sequence model); ndhM, NAD(P)H-quinone oxidoreductase subunit M (B2IZS8; by sequence model); ndhL, NAD(P)H-quinone oxidoreductase subunit L (B2J0I9; by sequence model); ndhH, NAD(P)H-quinone oxidoreductase subunit H (B2J184; by sequence model); ndhB, NAD(P)H-quinone oxidoreductase subunit 2 (B2J565; by sequence model); ndhO, NAD(P)H-quinone oxidoreductase subunit O (B2J5F9; by sequence model); ndhJ, NAD(P)H-quinone oxidoreductase subunit J (B2J6S5; by sequence model); ndhK, NAD(P)H-quinone oxidoreductase subunit K (B2J6S6; by sequence model); ndhC, NAD(P)H-quinone oxidoreductase subunit 3 (B2J6S7; by sequence model); ndhA, NAD(P)H-quinone oxidoreductase subunit 1 (B2J7W4; by sequence model)
- Nostoc sp. (strain PCC 7120 / SAG 25.82 / UTEX 2576): ndhC, NAD(P)H-quinone oxidoreductase subunit 3 (P0A3S5; by sequence model); ndhK, NAD(P)H-quinone oxidoreductase subunit K (Q44240; by sequence model); ndhJ, NAD(P)H-quinone oxidoreductase subunit J (Q44241; by sequence model); ndhD3, NAD(P)H-quinone oxidoreductase chain 4-3 (Q8YM86); ndhB, NAD(P)H-quinone oxidoreductase subunit 2 (Q8YMQ0; by sequence model); ndhL, NAD(P)H-quinone oxidoreductase subunit L (Q8YMW5; by sequence model); ndhO, NAD(P)H-quinone oxidoreductase subunit O (Q8YP79; by sequence model); ndhN, NAD(P)H-quinone oxidoreductase subunit N (Q8YPH8; by sequence model); ndhD2, NAD(P)H-quinone oxidoreductase chain 4-2 (Q8YQ78); ndhH, NAD(P)H-quinone oxidoreductase subunit H (Q8YRT8; by sequence model); ndhM, NAD(P)H-quinone oxidoreductase subunit M (Q8YW84; by sequence model); ndhD1, NAD(P)H-quinone oxidoreductase chain 4 1 (Q8YZV7; by sequence model); ndhG, NAD(P)H-quinone oxidoreductase chain 6 (Q8Z075); ndhA, NAD(P)H-quinone oxidoreductase subunit 1 (Q8Z076; by sequence model); ndhE, NAD(P)H-quinone oxidoreductase subunit 4L (Q9WWM4; by sequence model); ndhI, NAD(P)H-quinone oxidoreductase subunit I (Q9WWM6; by sequence model)
- Nuphar advena (Common spatterdock) (Nuphar lutea subsp. advena): ndhJ, NAD(P)H-quinone oxidoreductase subunit J, chloroplastic (A1XFV8; by sequence model); ndhK, NAD(P)H-quinone oxidoreductase subunit K, chloroplastic (A1XFV9; by sequence model); ndhC, NAD(P)H-quinone oxidoreductase subunit 3, chloroplastic (A1XFW0; by sequence model); ndhF, NAD(P)H-quinone oxidoreductase subunit 5, chloroplastic (A1XG02); ndhD, NAD(P)H-quinone oxidoreductase chain 4, chloroplastic (A1XG05; by sequence model); ndhE, NAD(P)H-quinone oxidoreductase subunit 4L, chloroplastic (A1XG07; by sequence model); ndhG, NAD(P)H-quinone oxidoreductase subunit 6, chloroplastic (A1XG08); ndhI, NAD(P)H-quinone oxidoreductase subunit I, chloroplastic (A1XG09; by sequence model); ndhA, NAD(P)H-quinone oxidoreductase subunit 1, chloroplastic (A1XG10; by sequence model); ndhH, NAD(P)H-quinone oxidoreductase subunit H, chloroplastic (A1XG11; by sequence model); ndhB1, NAD(P)H-quinone oxidoreductase subunit 2 A, chloroplastic (P0CD02; by sequence model); ndhB2, NAD(P)H-quinone oxidoreductase subunit 2 B, chloroplastic (P0CD03; by sequence model)
- Nymphaea alba (White water-lily) (Castalia alba): ndhB1, NAD(P)H-quinone oxidoreductase subunit 2 A, chloroplastic (P0CD04; by sequence model); ndhB2, NAD(P)H-quinone oxidoreductase subunit 2 B, chloroplastic (P0CD05; by sequence model); ndhH, NAD(P)H-quinone oxidoreductase subunit H, chloroplastic (Q6EVZ4; by sequence model); ndhA, NAD(P)H-quinone oxidoreductase subunit 1, chloroplastic (Q6EVZ5; by sequence model); ndhI, NAD(P)H-quinone oxidoreductase subunit I, chloroplastic (Q6EVZ6; by sequence model); ndhG, NAD(P)H-quinone oxidoreductase subunit 6, chloroplastic (Q6EVZ7); ndhE, NAD(P)H-quinone oxidoreductase subunit 4L, chloroplastic (Q6EVZ8; by sequence model); ndhD, NAD(P)H-quinone oxidoreductase chain 4, chloroplastic (Q6EW00; by sequence model); ndhF, NAD(P)H-quinone oxidoreductase subunit 5, chloroplastic (Q6EW03); ndhC, NAD(P)H-quinone oxidoreductase subunit 3, chloroplastic (Q6EW43; by sequence model); ndhK, NAD(P)H-quinone oxidoreductase subunit K, chloroplastic (Q6EW44; by sequence model); ndhJ, NAD(P)H-quinone oxidoreductase subunit J, chloroplastic (Q6EW45; by sequence model)
- Oblivia mikanioides (Salmea mikanioides): ndhI, NAD(P)H-quinone oxidoreductase subunit I, chloroplastic (Q8HVN9; by sequence model)
- Oenothera argillicola (Appalachian evening primrose): ndhC, NAD(P)H-quinone oxidoreductase subunit 3, chloroplastic (B0Z4L2; by sequence model); ndhK, NAD(P)H-quinone oxidoreductase subunit K, chloroplastic (B0Z4L3; by sequence model); ndhJ, NAD(P)H-quinone oxidoreductase subunit J, chloroplastic (B0Z4L4; by sequence model); ndhF, NAD(P)H-quinone oxidoreductase subunit 5, chloroplastic (B0Z4S2); ndhD, NAD(P)H-quinone oxidoreductase chain 4, chloroplastic (B0Z4S5; by sequence model); ndhE, NAD(P)H-quinone oxidoreductase subunit 4L, chloroplastic (B0Z4S7; by sequence model); ndhG, NAD(P)H-quinone oxidoreductase subunit 6, chloroplastic (B0Z4S8); ndhH, NAD(P)H-quinone oxidoreductase subunit H, chloroplastic (B0Z4T1; by sequence model); ndhB1, NAD(P)H-quinone oxidoreductase subunit 2 A, chloroplastic (P0CD06; by sequence model); ndhB2, NAD(P)H-quinone oxidoreductase subunit 2 B, chloroplastic (P0CD07; by sequence model)
- Oenothera biennis (German evening primrose) (Onagra biennis): ndhC, NAD(P)H-quinone oxidoreductase subunit 3, chloroplastic (B0Z4U6; by sequence model); ndhK, NAD(P)H-quinone oxidoreductase subunit K, chloroplastic (B0Z4U7; by sequence model); ndhJ, NAD(P)H-quinone oxidoreductase subunit J, chloroplastic (B0Z4U8; by sequence model); ndhF, NAD(P)H-quinone oxidoreductase subunit 5, chloroplastic (B0Z506); ndhD, NAD(P)H-quinone oxidoreductase chain 4, chloroplastic (B0Z509; by sequence model); ndhE, NAD(P)H-quinone oxidoreductase subunit 4L, chloroplastic (B0Z511; by sequence model); ndhG, NAD(P)H-quinone oxidoreductase subunit 6, chloroplastic (B0Z512); ndhH, NAD(P)H-quinone oxidoreductase subunit H, chloroplastic (B0Z515; by sequence model); ndhB1, NAD(P)H-quinone oxidoreductase subunit 2 A, chloroplastic (P0CD08; by sequence model); ndhB2, NAD(P)H-quinone oxidoreductase subunit 2 B, chloroplastic (P0CD09; by sequence model)
- Oenothera elata subsp. hookeri (Hooker's evening primrose) (Oenothera hookeri): ndhB1, NAD(P)H-quinone oxidoreductase subunit 2 A, chloroplastic (P0CD10; by sequence model); ndhB2, NAD(P)H-quinone oxidoreductase subunit 2 B, chloroplastic (P0CD11; by sequence model); ndhD, NAD(P)H-quinone oxidoreductase chain 4, chloroplastic (P58419); ndhH, NAD(P)H-quinone oxidoreductase subunit H, chloroplastic (Q9MTH6; by sequence model); ndhA, NAD(P)H-quinone oxidoreductase subunit 1, chloroplastic (Q9MTH7; by sequence model); ndhI, NAD(P)H-quinone oxidoreductase subunit I, chloroplastic (Q9MTH8; by sequence model); ndhG, NAD(P)H-quinone oxidoreductase subunit 6, chloroplastic (Q9MTH9); ndhE, NAD(P)H-quinone oxidoreductase subunit 4L, chloroplastic (Q9MTI0; by sequence model); ndhF, NAD(P)H-quinone oxidoreductase subunit 5, chloroplastic (Q9MTI4); ndhJ, NAD(P)H-quinone oxidoreductase subunit J, chloroplastic (Q9MTP3; by sequence model); ndhK, NAD(P)H-quinone oxidoreductase subunit K, chloroplastic (Q9MTP4; by sequence model); ndhC, NAD(P)H-quinone oxidoreductase subunit 3, chloroplastic (Q9MTP5; by sequence model)
- Oenothera glazioviana (Large-flowered evening primrose) (Oenothera erythrosepala): ndhC, NAD(P)H-quinone oxidoreductase subunit 3, chloroplastic (B0Z530; by sequence model); ndhK, NAD(P)H-quinone oxidoreductase subunit K, chloroplastic (B0Z531; by sequence model); ndhJ, NAD(P)H-quinone oxidoreductase subunit J, chloroplastic (B0Z532; by sequence model); ndhF, NAD(P)H-quinone oxidoreductase subunit 5, chloroplastic (B0Z590); ndhD, NAD(P)H-quinone oxidoreductase chain 4, chloroplastic (B0Z593; by sequence model); ndhE, NAD(P)H-quinone oxidoreductase subunit 4L, chloroplastic (B0Z595; by sequence model); ndhG, NAD(P)H-quinone oxidoreductase subunit 6, chloroplastic (B0Z596); ndhH, NAD(P)H-quinone oxidoreductase subunit H, chloroplastic (B0Z599; by sequence model); ndhB1, NAD(P)H-quinone oxidoreductase subunit 2 A, chloroplastic (P0CD12; by sequence model); ndhB2, NAD(P)H-quinone oxidoreductase subunit 2 B, chloroplastic (P0CD13; by sequence model)
- Oenothera parviflora (Small-flowered evening primrose) (Oenothera cruciata): ndhC, NAD(P)H-quinone oxidoreductase subunit 3, chloroplastic (B0Z5B4; by sequence model); ndhK, NAD(P)H-quinone oxidoreductase subunit K, chloroplastic (B0Z5B5; by sequence model); ndhJ, NAD(P)H-quinone oxidoreductase subunit J, chloroplastic (B0Z5B6; by sequence model); ndhF, NAD(P)H-quinone oxidoreductase subunit 5, chloroplastic (B0Z5H4); ndhD, NAD(P)H-quinone oxidoreductase chain 4, chloroplastic (B0Z5H7; by sequence model); ndhE, NAD(P)H-quinone oxidoreductase subunit 4L, chloroplastic (B0Z5H9; by sequence model); ndhG, NAD(P)H-quinone oxidoreductase subunit 6, chloroplastic (B0Z5I0); ndhH, NAD(P)H-quinone oxidoreductase subunit H, chloroplastic (B0Z5I3; by sequence model); ndhB1, NAD(P)H-quinone oxidoreductase subunit 2 A, chloroplastic (P0CD14; by sequence model); ndhB2, NAD(P)H-quinone oxidoreductase subunit 2 B, chloroplastic (P0CD15; by sequence model)
- Olimarabidopsis pumila (Dwarf rocket) (Arabidopsis griffithiana): ndhJ, NAD(P)H-quinone oxidoreductase subunit J, chloroplastic (A4QJT6; by sequence model); ndhK, NAD(P)H-quinone oxidoreductase subunit K, chloroplastic (A4QJT7; by sequence model); ndhC, NAD(P)H-quinone oxidoreductase subunit 3, chloroplastic (A4QJT8; by sequence model); ndhF, NAD(P)H-quinone oxidoreductase subunit 5, chloroplastic (A4QJX9); ndhD, NAD(P)H-quinone oxidoreductase chain 4, chloroplastic (A4QJY2; by sequence model); ndhE, NAD(P)H-quinone oxidoreductase subunit 4L, chloroplastic (A4QJY4; by sequence model); ndhG, NAD(P)H-quinone oxidoreductase subunit 6, chloroplastic (A4QJY5); ndhI, NAD(P)H-quinone oxidoreductase subunit I, chloroplastic (A4QJY6; by sequence model); ndhA, NAD(P)H-quinone oxidoreductase subunit 1, chloroplastic (A4QJY7; by sequence model); ndhH, NAD(P)H-quinone oxidoreductase subunit H, chloroplastic (A4QJY8; by sequence model)
- Oryza nivara (Indian wild rice) (Oryza sativa f. spontanea): ndhB1, NAD(P)H-quinone oxidoreductase subunit 2 A, chloroplastic (P0CD16; by sequence model); ndhB2, NAD(P)H-quinone oxidoreductase subunit 2 B, chloroplastic (P0CD17; by sequence model); ndhH, NAD(P)H-quinone oxidoreductase subunit H, chloroplastic (Q6ENA1; by sequence model); ndhA, NAD(P)H-quinone oxidoreductase subunit 1, chloroplastic (Q6ENA2; by sequence model); ndhI, NAD(P)H-quinone oxidoreductase subunit I, chloroplastic (Q6ENA3; by sequence model); ndhG, NAD(P)H-quinone oxidoreductase subunit 6, chloroplastic (Q6ENA4); ndhE, NAD(P)H-quinone oxidoreductase subunit 4L, chloroplastic (Q6ENA5; by sequence model); ndhD, NAD(P)H-quinone oxidoreductase chain 4, chloroplastic (Q6ENA7; by sequence model); ndhF, NAD(P)H-quinone oxidoreductase subunit 5, chloroplastic (Q6ENB0); ndhC, NAD(P)H-quinone oxidoreductase subunit 3, chloroplastic (Q6ENG9; by sequence model); ndhK, NAD(P)H-quinone oxidoreductase subunit K, chloroplastic (Q6ENH0; by sequence model); ndhJ, NAD(P)H-quinone oxidoreductase subunit J, chloroplastic (Q6ENH1; by sequence model)
- Oryza sativa (Rice): ndhC, NAD(P)H-quinone oxidoreductase subunit 3, chloroplastic (P0C320; by sequence model); ndhD, NAD(P)H-quinone oxidoreductase chain 4, chloroplastic (P0C323); ndhF, NAD(P)H-quinone oxidoreductase subunit 5, chloroplastic (P0C326); ndhG, NAD(P)H-quinone oxidoreductase subunit 6, chloroplastic (P0C329); ndhE, NAD(P)H-quinone oxidoreductase subunit 4L, chloroplastic (P0C332; by sequence model); ndhH, NAD(P)H-quinone oxidoreductase subunit H, chloroplastic (P0C335; by sequence model); ndhJ, NAD(P)H-quinone oxidoreductase subunit J, chloroplastic (P0C338; by sequence model); ndhK, NAD(P)H-quinone oxidoreductase subunit K, chloroplastic (P0C341; by sequence model); ndhA, NAD(P)H-quinone oxidoreductase subunit 1, chloroplastic (P0C344); ndhI, NAD(P)H-quinone oxidoreductase subunit I, chloroplastic (P0C384; by sequence model); ndhB1, NAD(P)H-quinone oxidoreductase subunit 2 A, chloroplastic (P0CD18; by sequence model); ndhB2, NAD(P)H-quinone oxidoreductase subunit 2 B, chloroplastic (P0CD19; by sequence model)
- Oryza sativa subsp. indica (Rice): ndhM, NAD(P)H-quinone oxidoreductase subunit M, chloroplastic (A2XVZ1; curator inference); ndhC, NAD(P)H-quinone oxidoreductase subunit 3, chloroplastic (P0C321; by sequence model); ndhD, NAD(P)H-quinone oxidoreductase chain 4, chloroplastic (P0C324); ndhF, NAD(P)H-quinone oxidoreductase subunit 5, chloroplastic (P0C327); ndhG, NAD(P)H-quinone oxidoreductase subunit 6, chloroplastic (P0C330); ndhE, NAD(P)H-quinone oxidoreductase subunit 4L, chloroplastic (P0C333; by sequence model); ndhH, NAD(P)H-quinone oxidoreductase subunit H, chloroplastic (P0C336; by sequence model); ndhJ, NAD(P)H-quinone oxidoreductase subunit J, chloroplastic (P0C339; by sequence model); ndhK, NAD(P)H-quinone oxidoreductase subunit K, chloroplastic (P0C342; by sequence model); ndhA, NAD(P)H-quinone oxidoreductase subunit 1, chloroplastic (P0C345); ndhI, NAD(P)H-quinone oxidoreductase subunit I, chloroplastic (P0C385; by sequence model); ndhB1, NAD(P)H-quinone oxidoreductase subunit 2 A, chloroplastic (P0CD20; by sequence model); ndhB2, NAD(P)H-quinone oxidoreductase subunit 2 B, chloroplastic (P0CD21; by sequence model)
